# rxrgb, retinoid X receptor, gamma b (Danio rerio)

Lipid-related gene in the LIPID MAPS Proteome Database (LMP011808). Gene ID 436617. UniProt Q6DHP9.

Synonyms: zgc:92183
Function: Receptor for retinoic acid. Retinoic acid receptors bind as heterodimers to their target response elements in response to their ligands, all-trans or 9-cis retinoic acid, and regulate gene expression in various biological processes. The rar/rxr heterodimers bind to the retinoic acid response elements (RARE) composed of tandem 5'-AGGTCA-3' sites known as DR1-DR5. The high affinity ligand for rxrs is 9-cis retinoic acid (By similarity).
Similarity: Belongs to the nuclear hormone receptor family. NR2 subfamily.
Similarity: Contains 1 nuclear receptor DNA-binding domain.
Subcellular Location: Nucleus {ECO:0000255 PROSITE- ProRule:PRU00407}.
Subunit: Homodimer. Heterodimer; with a rar molecule. Binds DNA preferentially as a rar/rxr heterodimer.
Tissue Specificity: By the 5-somite stage, expressed in the anterior spinal cord. Expression becomes restricted to the ventral spinal cord and by 24 hpf, expression is low and restricted to the medial ventral spinal cord.
GO function: sequence-specific DNA binding (IEA); sequence-specific DNA binding transcription factor activity (IEA); steroid hormone receptor activity (IEA); zinc ion binding (IEA)
GO process: transcription, DNA-templated (IEA)
GO component: nucleus (IEA)
Domains: Nuclear hormone receptor, ligand-binding; Nuclear hormone receptor, ligand-binding, core; Nuclear/hormone receptor activator site AF-1; Retinoid X receptor/HNF4; Steroid hormone receptor; Zinc finger, NHR/GATA-type; Zinc finger, nuclear hormone receptor-type